Proposed model of ARF6-dependent drug tolerant persister cell survival
Rapid activation of ARF6 after RAF inhibition augments BRAFV600E and promotes therapy resistance. Junhua Wang, et al. Oncogene. 2026 Apr 28;45(23). PMC13158949, F6

Pharmacologic inhibition of BRAFV600E induces ARF6 activation, triggering an adaptive stress response pathway that fortifies RAF oncoprotein synthesis, reactivation of the MAPK pathway and DTP cell survival. Combined inhibition of ARF6 and MAPK (RAF + MEK inhibition) signaling limits drug tolerance and enhances tumor cell death. Created in BioRender (2026) https://BioRender.com/6re4zlm
